Regulon: CueR regulon
Species: Haemophilus parasuis SH0165
Database: RegPrecise 3
Biological process: Copper resistance
Effector: Copper ion, (Cu+)
Regulator family: MerR
Regulator locus tag: HAPS_1832
Regulog: CueR - Pasteurellales
Regulator type: Transcription factor
Regulation mode: activator (repressor)
Size: 1 genes in 1 operons
Method: comparative genomics reconstruction; positions are relative to the first gene's start codon

Regulated operons:
Operon cueR
  Site: AGCCTAACCTTATGTTAGGGT at -78 (score 4.4)
  cueR (HAPS_1832): Copper-responsive transcriptional regulator, MerR family
